EC 1.13.11.52: indoleamine 2,3-dioxygenase (BRENDA) (part 5 of 19)
Reaction: D-tryptophan + O2 = N-formyl-D-kynurenine
Inhibitors (-) in Homo sapiens: N-[4-[2-(3,4-dichlorophenyl)hydrazinesulfonyl]phenyl]acetamide (EC50 is 350 nm) [Cheng 2014]; N-[4-[2-(3,5-dichlorophenyl)hydrazinesulfonyl]phenyl]acetamide (EC50 is 508 nm) [Cheng 2014]; N-[4-[2-(3,5-difluorophenyl)hydrazinesulfonyl]phenyl]acetamide (EC50 is 2229 nm) [Cheng 2014]; N-[4-[2-(3-bromo-4-fluorophenyl)hydrazinesulfonyl]phenyl]acetamide (EC50 is 2494 nm) [Cheng 2014]; N-[4-[2-(3-bromophenyl)hydrazinesulfonyl]phenyl]acetamide (EC50 is 7563 nm) [Cheng 2014]; N-[4-[2-(3-chloro-4-fluorophenyl)hydrazinesulfonyl]phenyl]acetamide (EC50 is 2588 nm) [Cheng 2014]; N-[4-[2-(3-fluorophenyl)hydrazinesulfonyl]phenyl]acetamide (EC50 is over 0.010 mM) [Cheng 2014]; N-[4-[2-(3-methylphenyl)hydrazinesulfonyl]benzoyl]glycine (EC50 is 571 nm) [Cheng 2014]; N-[4-[2-(3-methylphenyl)hydrazinesulfonyl]phenyl]acetamide (EC50 is 241 nm) [Cheng 2014]; N-[4-[2-(4-bromo-3-fluorophenyl)hydrazinesulfonyl]phenyl]acetamide (EC50 is 187 nm) [Cheng 2014]; N-[4-[2-(4-bromo-3-methylphenyl)hydrazinesulfonyl]phenyl]acetamide (EC50 is 130 nm) [Cheng 2014]; N-[4-[2-(4-bromophenyl)hydrazinesulfonyl]phenyl]acetamide (EC50 is 85 nm) [Cheng 2014]; N-[4-[2-(4-bromophenyl)hydrazinesulfonyl]phenyl]butanamide (EC50 is 187 nm) [Cheng 2014]; N-[4-[2-(4-chloro-3-fluorophenyl)hydrazinesulfonyl]phenyl]acetamide (EC50 is 84 nm) [Cheng 2014]; N-[4-[2-(4-chlorophenyl)hydrazinesulfonyl]phenyl]acetamide (EC50 is 142 nm) [Cheng 2014]; N-[4-[2-(4-cyanophenyl)hydrazinesulfonyl]phenyl]acetamide (EC50 is 1393 nm) [Cheng 2014]; N-[4-[2-(4-fluorophenyl)hydrazinesulfonyl]phenyl]acetamide (EC50 is 609 nm) [Cheng 2014]; N-[4-[2-(4-methoxyphenyl)hydrazinesulfonyl]phenyl]acetamide (EC50 is over 0.010 mM) [Cheng 2014]; N-[4-[2-(4-methylphenyl)hydrazinesulfonyl]phenyl]acetamide (EC50 is 1171 nm) [Cheng 2014]; N-[4-[2-(4-sulfamoylphenyl)hydrazinesulfonyl]phenyl]acetamide (EC50 is 3118 nm) [Cheng 2014]; [4-[2-(4-bromophenyl)hydrazinesulfonyl]phenoxy]acetic acid (EC50 is 152 nm) [Cheng 2014]; 1-cyclohexyl-2-(5H-imidazo[5,1-a]isoindol-5-yl)ethan-1-ol [Tomek 2017, Ning 2021]; 1-hydroxy-5,6-dimethoxy-3-oxo-2-phenyl-3H-indol-1-ium [Tomek 2017]; 1-oxo-2-phenyl-3H-1lambda5-indol-3-one [Tomek 2017]; 1-phenyl-2-(phenylsulfanyl)hydrazine [Tomek 2017]; 1H-phenanthro[9,10-d]imidazole [Tomek 2017]; 2,1,3-benzothiadiazole [Tomek 2017]; 2,1,3-benzoxadiazole [Tomek 2017]; 2-(1H-phenanthro[9,10-d]imidazol-2-yl)phenol [Tomek 2017]; 2-(2-fluorophenyl)-1H-phenanthro[9,10-d]imidazole [Tomek 2017]; 2-(2-methylphenyl)-1-oxo-3H-1lambda5-indol-3-one [Tomek 2017]
Inhibitors (-) in Homo sapiens: 2-(2-methylphenyl)-1H-phenanthro[9,10-d]imidazole [Tomek 2017]; 2-(4-methoxyphenyl)-1-oxo-3H-1lambda5-indol-3-one [Tomek 2017]; 2-(4-methoxyphenyl)-3H-indol-3-one [Tomek 2017]; 2-(4-methoxyphenyl)-3H-indole [Tomek 2017]; 2-chloro-N-[[(4-chlorophenyl)sulfanyl]methyl]aniline [Tomek 2017]; 2-phenyl-3H-indol-3-imine [Tomek 2017]; 2-phenyl-3H-indol-3-one [Tomek 2017]; 2-[[(2,4-dichlorophenyl)methyl]sulfanyl]-6-methylpyrimidin-4(5H)-one [Tomek 2017]; 3-(1H-phenanthro[9,10-d]imidazol-2-yl)phenol [Tomek 2017]; 4-(1H-phenanthro[9,10-d]imidazol-2-yl)phenol [Tomek 2017]; 4-(4-methylbenzene-1-sulfinyl)-7-nitro-2,1,3-benzoxadiazole [Tomek 2017]; 4-nitro-2,1,3-benzothiadiazole [Tomek 2017]; 4-nitro-7-[(1-oxo-1lambda5--pyridin-2-yl)sulfanyl]-2,1,3-benzoxadiazole [Tomek 2017]; 4-phenyl-1H-imidazole [Tomek 2017]; 4-[(2,4-dichlorophenyl)sulfanyl]-7-nitro-2,1,3-benzoxadiazole [Tomek 2017]; 4-[(3-chlorophenyl)sulfanyl]-7-nitro-2,1,3-benzoxadiazole [Tomek 2017]; 4-[(4-fluorophenyl)sulfanyl]-7-nitro-2,1,3-benzoxadiazole [Tomek 2017]; 4-[(4-methylphenyl)sulfanyl]-7-nitro-2,1,3-benzoxadiazole [Tomek 2017]; 4-[[(2,4-dichlorophenyl)methyl]sulfanyl]-6-methylpyrimidin-2(1H)-one [Tomek 2017]; 4-[[(2,4-dichlorophenyl)methyl]sulfanyl]pyrimidin-2(1H)-one [Tomek 2017]; 5-[[(2,4-dichlorophenyl)methyl]sulfanyl]-1H-1,2,4-triazole [Tomek 2017]; 6-(4-iodo-2-methylanilino)-2,1,3-benzoxadiazole-5-carboxylic acid [Tomek 2017]; 6-(4-iodo-2-methylanilino)-3-oxo-2,1,3lambda~5~-benzoxadiazole-5-carboxylic acid [Tomek 2017]; 7-fluoro-4-(2-fluoro-4-iodoanilino)-2,1,3-benzoxadiazole-5-carboxylic acid [Tomek 2017]; 7-nitro-N-phenyl-2,1,3-benzoxadiazol-4-amine [Tomek 2017]; Benzothiazole (NC503425) [Tomek 2017]; methyl 7-fluoro-4-(2-fluoro-4-iodoanilino)-2,1,3-benzoxadiazole-5-carboxylate [Tomek 2017]; NCI library inhibitor screening, and analysis of active site-inhibitor interactions, overview. Importance of Ser167 and Cys129 residues in the IDO1 active site for inhibitor binding. Structure-activity relationship studies propose substituents interacting with Ser167 on four investigated IDO1 inhibitors. Three of these four Ser167 interactions associate with an increased IDO1 inhibition and are correctly predicted by molecular docking supporting Ser167 as an important mediator of potency for IDO1 inhibitors. IC50 values in presence or absence of Tween 20 and reduced glutathione [Tomek 2017]; N-(4-bromophenyl)-7-nitro-2,1,3-benzoxadiazol-4-amine [Tomek 2017]; N-(4-methoxyphenyl)-7-nitro-2,1,3-benzoxadiazol-4-amine [Tomek 2017]
Inhibitors (-) in Homo sapiens: N-(4-methylphenyl)-2,1,3-benzoxadiazol-4-amine [Tomek 2017]; N-(4-methylphenyl)-7-nitro-2,1,3-benzoxadiazol-4-amine [Tomek 2017]; N-(phenyldisulfanyl)aniline [Tomek 2017]; N-[(E)-(2-phenyl-3H-indol-3-yl)methylidene]hydroxylamine [Tomek 2017]; N-[[(4-chlorophenyl)sulfanyl]methyl]-2-nitroaniline [Tomek 2017]; N-[[(4-chlorophenyl)sulfanyl]methyl]-4-methylaniline [Tomek 2017]; N-[[(4-chlorophenyl)sulfanyl]methyl]-4-nitroaniline [Tomek 2017]; NSC12646 [Tomek 2017]; NSC13785 [Tomek 2017]; NSC275428 [Tomek 2017]; NSC57103 [Tomek 2017]; NSC92207 [Tomek 2017]; S-(2-chlorophenyl) (4-chlorophenyl)carbamothioate [Tomek 2017]; streptovaricin C (NSC19990) [Tomek 2017]; Thiourea (NSC201634) [Tomek 2017]; 1-(2-methylbenzyl)-1H-naphtho[2,3-d][1,2,3]triazole-4,9-dione [Wu 2015]; 1-(3-bromobenzyl)-1H-naphtho[2,3-d][1,2,3]triazole-4,9-dione [Wu 2015]; 1-(3-chlorobenzyl)-1H-naphtho[2,3-d][1,2,3]triazole-4,9-dione [Wu 2015]; 1-(3-[(4-acetyl-1-piperazinyl)carbonyl]benzyl)-1H-naphtho-[2,3-d][1,2,3]triazole-4,9-dione [Wu 2015]; 1-(3-[(4-methyl-1-piperazinyl)carbonyl]benzyl)-1H-naphtho-[2,3-d][1,2,3]triazole-4,9-dione [Wu 2015]; 1-(4-bromobenzyl)-1H-naphtho[2,3-d][1,2,3]triazole-4,9-dione [Wu 2015]; 1-(4-fluorobenzyl)-1H-naphtho[2,3-d][1,2,3]triazole-4,9-dione [Wu 2015]; 1-(4-methylbenzyl)-1H-naphtho[2,3-d][1,2,3]triazole-4,9-dione [Wu 2015]; 1-(4-[(4-acetylpiperazin-1-yl)carbonyl]benzyl)-1H-naphtho-[2,3-d][1,2,3]triazole-4,9-dione [Wu 2015]; 1-(4-[(4-methoxypiperidin-1-yl)carbonyl]benzyl)-1Hnaphtho[2,3-d][1,2,3]triazole-4,9-dione [Wu 2015]; 1-[(3-methylphenyl)methyl]-1H-naphtho[2,3-d][1,2,3]triazole-4,9-dione [Wu 2015]; 1-[(4-chlorophenyl)methyl]-1H-naphtho[2,3-d][1,2,3]triazole-4,9-dione [Wu 2015]; 1-[3-(4-morpholinylcarbonyl)benzyl]-1H-naphtho[2,3-d]-[1,2,3]triazole-4,9-dione [Wu 2015]; 1-[4-(morpholin-4-ylcarbonyl)benzyl]-1H-naphtho[2,3-d]-[1,2,3]triazole-4,9-dione [Wu 2015]; 1-[4-[(4-methylpiperazin-1-yl)carbonyl]benzyl]-1H-naphtho-[2,3-d][1,2,3]triazole-4,9-dione [Wu 2015]; 2-(4-[(4,9-dioxo-4,9-dihydro-1H-naphtho[2,3-d][1,2,3]-triazol-1-yl)methyl]phenyl)-N,N-diethylacetamide [Wu 2015]; 3-[(4,9-dioxo-4,9-dihydro-1H-naphtho[2,3-d][1,2,3]triazol-1-yl)methyl]-N,N-diethylbenzamide [Wu 2015]; 3-[(4,9-dioxo-4,9-dihydro-1H-naphtho[2,3-d][1,2,3]triazol-1-yl)methyl]benzoic acid [Wu 2015]; 4-[(4,9-dioxo-4,9-dihydro-1H-naphtho[2,3-d][1,2,3]triazol-1-yl)methyl]-N,N-diethylbenzamide [Wu 2015]; 4-[(4,9-dioxo-4,9-dihydro-1H-naphtho[2,3-d][1,2,3]triazol-1-yl)methyl]benzoic acid [Wu 2015]
Inhibitors (-) in Homo sapiens: identification of substituted naphthotriazolediones as tryptophan 2,3-dioxygenase (TDO) inhibitors through structure-based virtual screening, homology modeling and virtual screening, ligand docking analysis, overview [Wu 2015]; 1-methyl tryptophan (a tryptophan analogue. Galanal does not decrease the IkappaB-alpha expression in LPS-stimulated THP-1 cells) [Yamamoto 2014]; galanal (competitive inhibitor, IC50 value of 45 nM in the cell-based assay. galanal interfered with the transcriptional function of the nuclear factor-kappaB and the interferon-gamma signaling pathway. These effects of galanal are important for immune response. The inhibitory effect of galanal on IDO1 activity is stronger than that of 1-methyl tryptophan, a tryptophan analogue) [Yamamoto 2014]; suppressive effect of plant extracts or phytochemicals on IDO1 induction and activity. The methanol extracts of Myoga flower buds, which are traditional Japanese foods, and labdane-type diterpene galanal derived from Myoga flowers significantly suppress IDO1 activity [Yamamoto 2014]; (10Z,13Z)-nonadecadienoic acid (32% inhibition at 0.02 mM) [Costabile 2017]; (11Z,14Z)-eicosadienoic acid (42% inhibition at 0.02 mM) [Costabile 2017]; (11Z,14Z,17Z)-eisosatrienoic acid (19% inhibition at 0.02 mM) [Costabile 2017]; (12Z,15Z)-heneicosadienoic acid (39% inhibition at 0.02 mM) [Costabile 2017]; (13Z,16Z)-docosadienoic acid (39% inhibition at 0.02 mM) [Costabile 2017]; (13Z,16Z,19Z)-docosatrienoic acid (52% inhibition at 0.02 mM) [Costabile 2017]; (4Z,7Z,10Z,13Z,16Z)-docosapentaenoic acid (48% inhibition at 0.02 mM) [Costabile 2017]; (4Z,7Z,10Z,13Z,16Z,19Z)-Docosahexaenoic acid (35% inhibition at 0.02 mM) [Costabile 2017]; (5Z,8Z)-7,7-dimethyl-5,8-eicosadienoic acid (29% inhibition at 0.02 mM) [Costabile 2017]; (5Z,8Z)-eicosadienoic acid (42% inhibition at 0.02 mM) [Costabile 2017]; (5Z,8Z,11Z)-eisosatrienoic acid (45% inhibition at 0.02 mM) [Costabile 2017]; (5Z,8Z,11Z,14Z)-eicosatetraenoic acid (55% inhibition at 0.02 mM; 80% inhibition at 0.02 mM) [Costabile 2017]; (5Z,8Z,11Z,14Z,17Z)-eicosapentaenoic acid (19% inhibition at 0.02 mM) [Costabile 2017]; (7Z,10Z,13Z,16Z)-docosatetraenoic acid (42% inhibition at 0.02 mM) [Costabile 2017]; (8Z,11Z,14Z)-eisosatrienoic acid (68% inhibition at 0.02 mM) [Costabile 2017]; (9E,11Z)-octadecadienoic acid (26% inhibition at 0.02 mM) [Costabile 2017]; (9E,12E)-octadecadienoic acid (23% inhibition at 0.02 mM) [Costabile 2017]; (9Z,12Z)-octadecadienoic acid (16% inhibition at 0.02 mM) [Costabile 2017]
Inhibitors (-) in Homo sapiens: (9Z,12Z,15Z)-octadecatrienoic acid (23% inhibition at 0.02 mM) [Costabile 2017]; 15-deoxy-DELTA12,14-prostaglandin [Costabile 2017]; arachidonate [Costabile 2017]; inhibition of indoleamine 2,3-dioxygenase activity by fatty acids, eicosanoids and prostaglandins, structure-function-analysis, overview. No inhibition by (6Z,9Z,12Z)-octadecatrienoic and (6Z,9Z,12Z,15Z)-octadecatetraenoic [Costabile 2017]; prostaglandin (19R)-hydroxy-PGE2 [Costabile 2017]; prostaglandin 13,14-dihydro-15-oxo-PGE2 [Costabile 2017]; prostaglandin 15-oxo-PGE2 [Costabile 2017]; prostaglandin 15-oxo-PGF2alpha [Costabile 2017]; prostaglandin 20-hydroxy PGE2 [Costabile 2017]; prostaglandin DELTA12-PGJ2 [Costabile 2017]; prostaglandin PGA2 [Costabile 2017]; prostaglandin PGD2 [Costabile 2017]; prostaglandin PGD2 ethanolamide [Costabile 2017]; prostaglandin PGE2 [Costabile 2017]; prostaglandin PGE2 ethanolamide [Costabile 2017]; prostaglandin PGF2beta [Costabile 2017]; prostaglandin PGG2 [Costabile 2017]; prostaglandin PGH2 [Costabile 2017]; prostaglandin PGJ2 [Costabile 2017]; 2-[([4-[2-(4-bromophenyl)hydrazinesulfonyl]phenyl]carbamoyl)amino]benzoic acid [Lin 2018]; 3-[([4-[2-(4-bromophenyl)hydrazinesulfonyl]phenyl]carbamoyl)amino]benzoic acid [Lin 2018]; 4-[([4-[2-(4-bromophenyl)hydrazinesulfonyl]phenyl]carbamoyl)amino]benzamide [Lin 2018]; 4-[([4-[2-(4-bromophenyl)hydrazinesulfonyl]phenyl]carbamoyl)amino]benzene-1-sulfonamide (potent inhibitor with a moderate pharmacokinetic profile. 25% tumor growth inhibition and 30% reduction in tumor weight in a murine CT26 syngeneic model on day 18, with 100 mg/kg oral administration twice daily) [Lin 2018]; 4-[([4-[2-(4-bromophenyl)hydrazinesulfonyl]phenyl]carbamoyl)amino]benzoic acid [Lin 2018]; N-[4-[2-(4-bromophenyl)hydrazinesulfonyl]phenyl]-N'-(3-chlorophenyl)urea [Lin 2018]; N-[4-[2-(4-bromophenyl)hydrazinesulfonyl]phenyl]-N'-(3-cyanophenyl)urea [Lin 2018]; N-[4-[2-(4-bromophenyl)hydrazinesulfonyl]phenyl]-N'-(3-fluorophenyl)urea [Lin 2018]; N-[4-[2-(4-bromophenyl)hydrazinesulfonyl]phenyl]-N'-(3-methoxyphenyl)urea [Lin 2018]; N-[4-[2-(4-bromophenyl)hydrazinesulfonyl]phenyl]-N'-(3-methylphenyl)urea [Lin 2018]; N-[4-[2-(4-bromophenyl)hydrazinesulfonyl]phenyl]-N'-(4-chlorophenyl)urea [Lin 2018]; N-[4-[2-(4-bromophenyl)hydrazinesulfonyl]phenyl]-N'-(4-methoxyphenyl)urea [Lin 2018]; N-[4-[2-(4-bromophenyl)hydrazinesulfonyl]phenyl]-N'-(4-methylphenyl)urea [Lin 2018]; N-[4-[2-(4-bromophenyl)hydrazinesulfonyl]phenyl]-N'-butylurea [Lin 2018]
Inhibitors (-) in Homo sapiens: N-[4-[2-(4-bromophenyl)hydrazinesulfonyl]phenyl]-N'-cyclohexylurea [Lin 2018]; N-[4-[2-(4-bromophenyl)hydrazinesulfonyl]phenyl]-N'-[3-(1H-tetrazol-5-yl)phenyl]urea [Lin 2018]; N-[4-[2-(4-bromophenyl)hydrazinesulfonyl]phenyl]-N'-[4-(1H-tetrazol-5-yl)phenyl]urea [Lin 2018]; propan-2-yl 4-[([4-[2-(4-bromophenyl)hydrazinesulfonyl]phenyl]carbamoyl)amino]benzoate [Lin 2018]; 2-(2-sulfanylidene-2,3-dihydro-1,3-thiazol-4-yl)benzoic acid (0.1 mM, 8% inhibition) [Balti 2017]; 2-bromo-4-phenyl-1,3-thiazole (0.1 mM, 12% inhibition) [Balti 2017]; 2-chloro-4-phenyl-1,3-thiazole (0.1 mM, 0.5% inhibition) [Balti 2017]; 4-(2-fluorophenyl)-1,3-thiazole-2(3H)-thione (0.1 mM, 77% inhibition) [Balti 2017]; 4-(2-methoxyphenyl)-1,3-thiazole-2(3H)-thione (0.1 mM, 53% inhibition) [Balti 2017]; 4-(2-sulfanylidene-2,3-dihydro-1,3-thiazol-4-yl)benzonitrile (0.1 mM, 8% inhibition) [Balti 2017]; 4-(3-bromophenyl)-1,3-thiazole-2(3H)-thione (0.1 mM, 81% inhibition) [Balti 2017]; 4-(3-chlorophenyl)-1,3-thiazole-2(3H)-thione (0.1 mM, 40% inhibition) [Balti 2017]; 4-(3-fluorophenyl)-1,3-thiazole-2(3H)-thione (0.1 mM, 28% inhibition) [Balti 2017]; 4-(4-bromophenyl)-1,3-thiazole-2(3H)-thione (0.1 mM, 100% inhibition) [Balti 2017]; 4-(4-chlorophenyl)-1,3-thiazole-2(3H)-thione (0.1 mM, 95% inhibition) [Balti 2017]; 4-(4-fluorophenyl)-1,3-thiazole-2(3H)-thione (0.1 mM, 72% inhibition) [Balti 2017]; 4-(4-methoxyphenyl)-1,3-thiazole-2(3H)-thione (0.1 mM, 68% inhibition) [Balti 2017]; 4-(4-methylphenyl)-1,3-thiazole-2(3H)-thione (0.1 mM, 90% inhibition) [Balti 2017]; 4-(pyridin-3-yl)-1,3-thiazole-2(3H)-thione (0.1 mM, 48% inhibition) [Balti 2017]; 4-(pyridin-4-yl)-1,3-thiazole-2(3H)-thione (0.1 mM, 21% inhibition) [Balti 2017]; 4-phenyl-1,3-thiazol-2(3H)-one (0.1 mM, 15% inhibition) [Balti 2017]; 4-phenyl-1,3-thiazol-2-amine (0.1 mM, 13% inhibition) [Balti 2017]; 4-phenyl-1,3-thiazole-2(3H)-thione (0.1 mM, 76% inhibition) [Balti 2017]; 4-[3-(hydroxymethyl)phenyl]-1,3-thiazole-2(3H)-thione (0.1 mM, 16% inhibition) [Balti 2017]; 4-[4-(trifluoromethyl)phenyl]-1,3-thiazole-2(3H)-thione (0.1 mM, 37% inhibition) [Balti 2017]; 5-(2-fluorophenyl)-1,3-thiazole-2(3H)-thione (0.1 mM, 29% inhibition) [Balti 2017]; 5-(2-methoxyphenyl)-1,3-thiazole-2(3H)-thione (0.1 mM, 12% inhibition) [Balti 2017]; 5-(3-bromophenyl)-1,3-thiazole-2(3H)-thione (0.1 mM, 48% inhibition) [Balti 2017]; 5-(4-methylphenyl)-1,3-thiazole-2(3H)-thione (0.1 mM, 15% inhibition) [Balti 2017]; 5-phenyl-1,3-thiazole-2(3H)-thione (0.1 mM, 16% inhibition) [Balti 2017]
Inhibitors (-) in Homo sapiens: 3'-[[(2-chlorophenyl)carbamoyl]amino]-4-methoxy-4'-[(5,6,7,8-tetrahydronaphthalen-1-yl)oxy][1,1'-biphenyl]-3-carboxylic acid [Markwalder 2017]; 3'-[[(2-fluorophenyl)carbamoyl]amino]-4-methoxy-4'-[(5,6,7,8-tetrahydronaphthalen-1-yl)oxy][1,1'-biphenyl]-3-carboxylic acid [Markwalder 2017]; 4'-(2,3-dimethylphenoxy)-4-methoxy-3'-[[(4-methylphenyl)carbamoyl]amino][1,1'-biphenyl]-3-carboxylic acid [Markwalder 2017]; 4'-(2-chlorophenoxy)-3'-([[4-(2-hydroxypropan-2-yl)phenyl]carbamoyl]amino)-4-methoxy[1,1'-biphenyl]-3-carboxylic acid [Markwalder 2017]; 4'-(2-chlorophenoxy)-3'-[[(4-chlorophenyl)carbamoyl]amino]-4-methoxy[1,1'-biphenyl]-3-carboxylic acid [Markwalder 2017]; 4'-(2-chlorophenoxy)-3'-[[(4-cyanophenyl)carbamoyl]amino]-4-methoxy[1,1'-biphenyl]-3-carboxylic acid [Markwalder 2017]; 4'-(2-chlorophenoxy)-4-methoxy-3'-[[(4-methoxyphenyl)carbamoyl]amino][1,1'-biphenyl]-3-carboxylic acid [Markwalder 2017]; 4'-(2-chlorophenoxy)-4-methoxy-3'-[[(4-methylphenyl)carbamoyl]amino][1,1'-biphenyl]-3-carboxylic acid [Markwalder 2017]; 4'-(2-ethylphenoxy)-4-methoxy-3'-[[(4-methylphenyl)carbamoyl]amino][1,1'-biphenyl]-3-carboxylic acid [Markwalder 2017]; 4'-(2-tert-butylphenoxy)-2-fluoro-3'-[[(4-methylphenyl)carbamoyl]amino][1,1'-biphenyl]-3-carboxylic acid [Markwalder 2017]; 4'-(2-tert-butylphenoxy)-4-chloro-3'-[[(4-methylphenyl)carbamoyl]amino][1,1'-biphenyl]-3-carboxylic acid [Markwalder 2017]; 4'-(2-tert-butylphenoxy)-4-ethoxy-3'-[[(4-methylphenyl)carbamoyl]amino][1,1'-biphenyl]-3-carboxylic acid [Markwalder 2017]; 4'-(2-tert-butylphenoxy)-4-methoxy-3'-[[(4-methylphenyl)carbamoyl]amino][1,1'-biphenyl]-3-carboxylic acid [Markwalder 2017]; 4'-(2-tert-butylphenoxy)-5-chloro-3'-[[(4-methylphenyl)carbamoyl]amino][1,1'-biphenyl]-3-carboxylic acid [Markwalder 2017]; 4'-(3-tert-butylphenoxy)-4-methoxy-3'-[[(4-methylphenyl)carbamoyl]amino][1,1'-biphenyl]-3-carboxylic acid [Markwalder 2017]; 4'-[(2,3-dihydro-1H-inden-4-yl)oxy]-4-methoxy-3'-[[(4-methylphenyl)carbamoyl]amino][1,1'-biphenyl]-3-carboxylic acid [Markwalder 2017]; 4-methoxy-3'-[(phenylcarbamoyl)amino]-4'-[(5,6,7,8-tetrahydronaphthalen-1-yl)oxy][1,1'-biphenyl]-3-carboxylic acid [Markwalder 2017]; 4-methoxy-3'-[[(2-methylphenyl)carbamoyl]amino]-4'-[(5,6,7,8-tetrahydronaphthalen-1-yl)oxy][1,1'-biphenyl]-3-carboxylic acid [Markwalder 2017]; 4-methoxy-3'-[[(3-methylphenyl)carbamoyl]amino]-4'-[(5,6,7,8-tetrahydronaphthalen-1-yl)oxy][1,1'-biphenyl]-3-carboxylic acid [Markwalder 2017]; 4-methoxy-3'-[[(4-methylphenyl)carbamoyl]amino]-4'-(2-propylphenoxy)[1,1'-biphenyl]-3-carboxylic acid [Markwalder 2017]
Inhibitors (-) in Homo sapiens: 4-methoxy-3'-[[(4-methylphenyl)carbamoyl]amino]-4'-[(5,6,7,8-tetrahydronaphthalen-1-yl)oxy][1,1'-biphenyl]-3-carboxylic acid [Markwalder 2017]; 4-methoxy-3'-[[(4-methylphenyl)carbamoyl]amino]-4'-[2-(propan-2-yl)phenoxy][1,1'-biphenyl]-3-carboxylic acid [Markwalder 2017]; 4-methoxy-3'-[[(4-methylphenyl)carbamoyl]amino]-4'-[2-methyl-3-[(prop-2-yn-1-yl)oxy]phenoxy][1,1'-biphenyl]-3-carboxylic acid [Markwalder 2017]; N-(4-bromophenyl)-N'-[4-(2-tert-butylphenoxy)[1,1'-biphenyl]-3-yl]urea [Markwalder 2017]; N-[4-(2-tert-butylphenoxy)[1,1'-biphenyl]-3-yl]-N'-(2-methylphenyl)urea [Markwalder 2017]; N-[4-(2-tert-butylphenoxy)[1,1'-biphenyl]-3-yl]-N'-(3-methylphenyl)urea [Markwalder 2017]; N-[4-(2-tert-butylphenoxy)[1,1'-biphenyl]-3-yl]-N'-(4-methoxyphenyl)urea [Markwalder 2017]; N-[4-(2-tert-butylphenoxy)[1,1'-biphenyl]-3-yl]-N'-(4-methylphenyl)urea [Markwalder 2017]; N-[4-(2-tert-butylphenoxy)[1,1'-biphenyl]-3-yl]-N'-phenylurea [Markwalder 2017]; N-[4-(2-tert-butylphenoxy)[1,1'-biphenyl]-3-yl]-N'-[4-(difluoromethoxy)phenyl]urea [Markwalder 2017]; N-[4-(2-tert-butylphenoxy)[1,1'-biphenyl]-3-yl]-N'-[4-(trifluoromethoxy)phenyl]urea [Markwalder 2017]; 2-([[3-(4-bromophenyl)imidazo[2,1-b][1,3]thiazol-5-yl]methyl]amino)-2-oxoethyl (2-chlorophenyl)acetate [Griglio 2018]; 2-([[3-(4-bromophenyl)imidazo[2,1-b][1,3]thiazol-5-yl]methyl]amino)-2-oxoethyl (2-hydroxyphenyl)acetate (0.001 mM, 73% inhibition) [Griglio 2018]; 2-([[3-(4-bromophenyl)imidazo[2,1-b][1,3]thiazol-5-yl]methyl]amino)-2-oxoethyl (2-nitrophenyl)acetate [Griglio 2018]; 2-([[3-(4-bromophenyl)imidazo[2,1-b][1,3]thiazol-5-yl]methyl]amino)-2-oxoethyl (3,4-dihydroxyphenyl)acetate [Griglio 2018]; 2-([[3-(4-bromophenyl)imidazo[2,1-b][1,3]thiazol-5-yl]methyl]amino)-2-oxoethyl (3-chlorophenyl)acetate [Griglio 2018]; 2-([[3-(4-bromophenyl)imidazo[2,1-b][1,3]thiazol-5-yl]methyl]amino)-2-oxoethyl (3-cyanophenyl)acetate [Griglio 2018]; 2-([[3-(4-bromophenyl)imidazo[2,1-b][1,3]thiazol-5-yl]methyl]amino)-2-oxoethyl (3-hydroxyphenyl)acetate [Griglio 2018]; 2-([[3-(4-bromophenyl)imidazo[2,1-b][1,3]thiazol-5-yl]methyl]amino)-2-oxoethyl (3-nitrophenyl)acetate [Griglio 2018]; 2-([[3-(4-bromophenyl)imidazo[2,1-b][1,3]thiazol-5-yl]methyl]amino)-2-oxoethyl (4-chlorophenyl)acetate [Griglio 2018]; 2-([[3-(4-bromophenyl)imidazo[2,1-b][1,3]thiazol-5-yl]methyl]amino)-2-oxoethyl (4-cyanophenyl)acetate (0.001 mM, 69% inhibition) [Griglio 2018]; 2-([[3-(4-bromophenyl)imidazo[2,1-b][1,3]thiazol-5-yl]methyl]amino)-2-oxoethyl (4-hydroxyphenyl)acetate (0.001 mM, 89% inhibition) [Griglio 2018]
Inhibitors (-) in Homo sapiens: 2-([[3-(4-bromophenyl)imidazo[2,1-b][1,3]thiazol-5-yl]methyl]amino)-2-oxoethyl (4-nitrophenyl)acetate [Griglio 2018]; 2-([[3-(4-bromophenyl)imidazo[2,1-b][1,3]thiazol-5-yl]methyl]amino)-2-oxoethyl phenylacetate (0.001 mM, 72% inhibition) [Griglio 2018]; epacadostat (pH and temperature not specified in the publication) [Griglio 2018]; N-[2-([[3-(4-bromophenyl)imidazo[2,1-b][1,3]thiazol-5-yl]methyl]amino)-2-oxoethyl]-3-methoxy-N-methylbenzamide [Griglio 2018]; N-[2-([[3-(4-bromophenyl)imidazo[2,1-b][1,3]thiazol-5-yl]methyl]amino)-2-oxoethyl]-4-methoxy-N-methylbenzamide [Griglio 2018]; N-[2-([[3-(4-bromophenyl)imidazo[2,1-b][1,3]thiazol-5-yl]methyl]amino)-2-oxoethyl]-N-(4-cyanophenyl)acetamide [Griglio 2018]; N-[2-([[3-(4-bromophenyl)imidazo[2,1-b][1,3]thiazol-5-yl]methyl]amino)-2-oxoethyl]-N-methyl-4-nitrobenzamide [Griglio 2018]; N-[2-([[3-(4-bromophenyl)imidazo[2,1-b][1,3]thiazol-5-yl]methyl]amino)-2-oxoethyl]-N-methylacetamide [Griglio 2018]; N-[2-([[3-(4-bromophenyl)imidazo[2,1-b][1,3]thiazol-5-yl]methyl]amino)-2-oxoethyl]-N-phenylacetamide [Griglio 2018]; N-[[3-(4-bromophenyl)imidazo[2,1-b][1,3]thiazol-5-yl]methyl]-2-hydroxyacetamide [Griglio 2018]; N-[[3-(4-bromophenyl)imidazo[2,1-b][1,3]thiazol-5-yl]methyl]-4-oxobutanamide (0.001 mM, 97% inhibition) [Griglio 2018]; N-[[3-(4-bromophenyl)imidazo[2,1-b][1,3]thiazol-5-yl]methyl]-N2-(phenylacetyl)glycinamide [Griglio 2018]; N-[[3-(4-bromophenyl)imidazo[2,1-b][1,3]thiazol-5-yl]methyl]-N2-methyl-N2-(phenylacetyl)glycinamide (0.001 mM, 62% inhibition) [Griglio 2018]; N-[[3-(4-bromophenyl)imidazo[2,1-b][1,3]thiazol-5-yl]methyl]-N2-methyl-N2-[(2-nitrophenyl)acetyl]glycinamide (0.001 mM, 67% inhibition) [Griglio 2018]; N-[[3-(4-bromophenyl)imidazo[2,1-b][1,3]thiazol-5-yl]methyl]-N2-methyl-N2-[(3-nitrophenyl)acetyl]glycinamide (0.001 mM, 65% inhibition) [Griglio 2018]; N-[[3-(4-bromophenyl)imidazo[2,1-b][1,3]thiazol-5-yl]methyl]-N2-methyl-N2-[(4-nitrophenyl)acetyl]glycinamide (0.001 mM, 66% inhibition) [Griglio 2018]; N-[[3-(4-bromophenyl)imidazo[2,1-b][1,3]thiazol-5-yl]methyl]-N2-[(2-chlorophenyl)acetyl]-N2-methylglycinamide [Griglio 2018]; N-[[3-(4-bromophenyl)imidazo[2,1-b][1,3]thiazol-5-yl]methyl]-N2-[(3,4-dihydroxyphenyl)acetyl]-N2-methylglycinamide [Griglio 2018]; N-[[3-(4-bromophenyl)imidazo[2,1-b][1,3]thiazol-5-yl]methyl]-N2-[(3-chlorophenyl)acetyl]-N2-methylglycinamide [Griglio 2018]; N-[[3-(4-bromophenyl)imidazo[2,1-b][1,3]thiazol-5-yl]methyl]-N2-[(3-hydroxyphenyl)acetyl]-N2-methylglycinamide (0.001 mM, 63% inhibition) [Griglio 2018]
Inhibitors (-) in Homo sapiens: N-[[3-(4-bromophenyl)imidazo[2,1-b][1,3]thiazol-5-yl]methyl]-N2-[(4-chlorophenyl)acetyl]-N2-methylglycinamide [Griglio 2018]; N-[[3-(4-bromophenyl)imidazo[2,1-b][1,3]thiazol-5-yl]methyl]-N2-[(4-cyanophenyl)acetyl]-N2-methylglycinamide [Griglio 2018]; N-[[3-(4-bromophenyl)imidazo[2,1-b][1,3]thiazol-5-yl]methyl]-N2-[(4-hydroxyphenyl)acetyl]-N2-methylglycinamide [Griglio 2018]; N2-[(2S)-2-amino-2-phenylacetyl]-N-[[3-(4-bromophenyl)imidazo[2,1-b][1,3]thiazol-5-yl]methyl]glycinamide [Griglio 2018]; 1-[4-[bis(2-methylpropyl)amino]-2'-(1H-tetrazol-5-yl)[1,1'-biphenyl]-3-yl]-3-(4-methylphenyl)imidazolidin-2-one [Williams 2018]; 3'-[[(4-methylphenyl)carbamoyl]amino]-4'-[(2-methylpropyl)(propan-2-yl)amino][1,1'-biphenyl]-2-carboxylic acid [Williams 2018]; 3'-[[(4-methylphenyl)carbamoyl]amino]-4'-[(4aS,8aS)-octahydroquinolin-1(2H)-yl][1,1'-biphenyl]-2-carboxylic acid [Williams 2018]; 4'-(2-tert-butylanilino)-3'-[[(4-methylphenyl)carbamoyl]amino][1,1'-biphenyl]-2-carboxylic acid [Williams 2018]; 4'-(2-tert-butylphenoxy)-3'-[[(4-methylphenyl)carbamoyl]amino][1,1'-biphenyl]-2-carboxylic acid [Williams 2018]; 4'-(cyclohexylamino)-3'-[[(4-methylphenyl)carbamoyl]amino][1,1'-biphenyl]-2-carboxylic acid [Williams 2018]; 4'-(dibutylamino)-3'-[[(4-methylphenyl)carbamoyl]amino][1,1'-biphenyl]-2-carboxylic acid [Williams 2018]; 4'-[bis(2-methylpropyl)amino]-3'-[[(4-methylphenyl)carbamoyl]amino][1,1'-biphenyl]-2-carboxylic acid [Williams 2018]; 4'-[bis(2-methylpropyl)amino]-N-(methanesulfonyl)-3'-[[(4-methylphenyl)carbamoyl]amino][1,1'-biphenyl]-2-carboxamide [Williams 2018]; 4'-[bis(cyclopropylmethyl)amino]-3'-[[(4-methylphenyl)carbamoyl]amino][1,1'-biphenyl]-2-carboxylic acid [Williams 2018]; 4'-[cyclohexyl(methyl)amino]-3'-[[(4-methylphenyl)carbamoyl]amino][1,1'-biphenyl]-2-carboxylic acid [Williams 2018]; 4'-[cyclopentyl(ethyl)amino]-3'-[[(4-methylphenyl)carbamoyl]amino][1,1'-biphenyl]-2-carboxylic acid [Williams 2018]; N'-[4-[bis(2-methylpropyl)amino]-2'-(1H-tetrazol-5-yl)[1,1'-biphenyl]-3-yl]-N-methyl-N-(4-methylphenyl)urea [Williams 2018]; N-(4'-[bis(2-methylpropyl)amino]-3'-[[(4-methylphenyl)carbamoyl]amino][1,1'-biphenyl]-2-yl)-1,1,1-trifluoromethanesulfonamide [Williams 2018]; N-[4-[bis(2-methylpropyl)amino]-2'-(1H-tetrazol-5-yl)[1,1'-biphenyl]-3-yl]-2-(4-methylphenyl)acetamide [Williams 2018]; N-[4-[bis(2-methylpropyl)amino]-2'-(1H-tetrazol-5-yl)[1,1'-biphenyl]-3-yl]-N'-(4-methylphenyl)urea [Williams 2018]; 3-(2-aminoethyl)-5-(pyridin-3-yl)-1H-indole-4,7-dione (0.01 mM, 74.88% inhibition) [Kong 2020]
Inhibitors (-) in Homo sapiens: 3-[2-(cyclohexylamino)ethyl]-5-(pyridin-3-yl)-1H-indole-4,7-dione (0.01 mM, 64.95% inhibition) [Kong 2020]; 3-[2-(diethylamino)ethyl]-5-(pyridin-3-yl)-1H-indole-4,7-dione (0.01 mM, 64.21% inhibition) [Kong 2020]; 3-[2-(dimethylamino)ethyl]-5-(pyridin-3-yl)-1H-indole-4,7-dione (0.01 mM, 71.26% inhibition) [Kong 2020]; 3-[2-(ethylamino)ethyl]-5-(pyridin-3-yl)-1H-indole-4,7-dione (0.01 mM, 81.67% inhibition) [Kong 2020]; 3-[2-(propylamino)ethyl]-5-(pyridin-3-yl)-1H-indole-4,7-dione (0.01 mM, 79.17% inhibition) [Kong 2020]; 3-[2-(tert-butylamino)ethyl]-5-(pyridin-3-yl)-1H-indole-4,7-dione (0.01 mM, 79.45% inhibition) [Kong 2020]; 3-[2-[(2-phenylethyl)amino]ethyl]-5-(pyridin-3-yl)-1H-indole-4,7-dione (0.01 mM, 68.26% inhibition) [Kong 2020]; 3-[2-[(propan-2-yl)amino]ethyl]-5-(pyridin-3-yl)-1H-indole-4,7-dione (0.01 mM, 63.75% inhibition) [Kong 2020]; INCB024360 (0.01 mM, 97.59% inhibition) [Kong 2020]; N-[2-[4,7-dioxo-5-(pyridin-3-yl)-4,7-dihydro-1H-indol-3-yl]ethyl]-2,2-dimethylpropanamide (0.01 mM, 72.35% inhibition) [Kong 2020]; N-[2-[4,7-dioxo-5-(pyridin-3-yl)-4,7-dihydro-1H-indol-3-yl]ethyl]acetamide (0.01 mM, 57.47% inhibition) [Kong 2020]; N-[2-[4,7-dioxo-5-(pyridin-3-yl)-4,7-dihydro-1H-indol-3-yl]ethyl]benzamide (0.01 mM, 65.72% inhibition) [Kong 2020]; N-[2-[4,7-dioxo-5-(pyridin-3-yl)-4,7-dihydro-1H-indol-3-yl]ethyl]benzenesulfonamide (0.01 mM, 59.71% inhibition) [Kong 2020]; tert-butyl [2-(4,7-dioxo-5-phenyl-4,7-dihydro-1H-indol-3-yl)ethyl]carbamate (0.01 mM, 56.38% inhibition) [Kong 2020]; tert-butyl [2-[4,7-dioxo-5-(pyridin-3-yl)-4,7-dihydro-1H-indol-3-yl]ethyl]carbamate (0.01 mM, 66.51% inhibition) [Kong 2020]; tert-butyl [2-[4,7-dioxo-5-(pyridin-4-yl)-4,7-dihydro-1H-indol-3-yl]ethyl]carbamate (0.01 mM, 12.42% inhibition) [Kong 2020]; tert-butyl [2-[5-(2-fluorophenyl)-4,7-dioxo-4,7-dihydro-1H-indol-3-yl]ethyl]carbamate (0.01 mM, 67.30% inhibition) [Kong 2020]; tert-butyl [2-[5-(2-methoxyphenyl)-4,7-dioxo-4,7-dihydro-1H-indol-3-yl]ethyl]carbamate (0.01 mM, 63.23% inhibition) [Kong 2020]; tert-butyl [2-[5-(4-fluorophenyl)-4,7-dioxo-4,7-dihydro-1H-indol-3-yl]ethyl]carbamate (0.01 mM, 43.34% inhibition) [Kong 2020]; tert-butyl [2-[5-(4-methoxyphenyl)-4,7-dioxo-4,7-dihydro-1H-indol-3-yl]ethyl]carbamate (0.01 mM, 34.45% inhibition) [Kong 2020]; tert-butyl [2-[5-(4-methylphenyl)-4,7-dioxo-4,7-dihydro-1H-indol-3-yl]ethyl]carbamate (0.01 mM, 25.52% inhibition) [Kong 2020]; (2E)-3-(8-fluoro-6,12-dioxo-6,12-dihydroindolo[2,1-b]quinazolin-2-yl)prop-2-enoic acid [Li 2020]
Inhibitors (-) in Homo sapiens: (8-fluoro-6,12-dioxo-6,12-dihydroindolo[2,1-b]quinazolin-2-yl)boronic acid [Li 2020]; 1-[(8-fluoro-6,12-dioxo-6,12-dihydroindolo[2,1-b]quinazolin-2-yl)methyl]piperidine-3-carboxylic acid [Li 2020]; 1-[(8-fluoro-6,12-dioxo-6,12-dihydroindolo[2,1-b]quinazolin-2-yl)methyl]piperidine-4-carboxylic acid [Li 2020]; 1-[(8-fluoro-6,12-dioxo-6,12-dihydroindolo[2,1-b]quinazolin-2-yl)methyl]proline [Li 2020]; 8-fluoro-2-(4,4,5,5-tetramethyl-1,3,2-dioxaborolan-2-yl)indolo[2,1-b]quinazoline-6,12-dione [Li 2020]; 8-fluoro-2-[(1H-1,2,3-triazol-1-yl)methyl]indolo[2,1-b]quinazoline-6,12-dione [Li 2020]; 8-fluoro-6,12-dioxo-6,12-dihydroindolo[2,1-b]quinazoline-2-carbaldehyde [Li 2020]; 8-fluorotryptanthrin [Li 2020]; epacadostat (INCB024360) [Li 2020]; ethyl (2E)-3-(8-fluoro-6,12-dioxo-6,12-dihydroindolo[2,1-b]quinazolin-2-yl)prop-2-enoate [Li 2020]; methyl 1-[(8-fluoro-6,12-dioxo-6,12-dihydroindolo[2,1-b]quinazolin-2-yl)methyl]piperidine-3-carboxylate [Li 2020]; methyl 1-[(8-fluoro-6,12-dioxo-6,12-dihydroindolo[2,1-b]quinazolin-2-yl)methyl]piperidine-4-carboxylate [Li 2020]; methyl 1-[(8-fluoro-6,12-dioxo-6,12-dihydroindolo[2,1-b]quinazolin-2-yl)methyl]prolinate [Li 2020]; antisense oligonucleotide A06007H (+G*+A*+T*T*G*T*C*C*A*G*G*A*+G*+T*+T, (+) LNA-modified nucleotide, (*) PTO linkage) [Klar 2020]; antisense oligonucleotide A06008H (+C*+T*+C*A*A*C*T*C*T*T*T*C*+T*+C*+G, (+) LNA-modified nucleotide, (*) PTO linkage) [Klar 2020]; antisense oligonucleotide A06030H (+A*+G*+G*C*G*C*T*G*T*G*A*C*T*+T*+G*+T, (+) LNA-modified nucleotide, (*) PTO linkage) [Klar 2020]; antisense oligonucleotide A06043H (+C*+C*+A*G*A*C*T*C*T*A*T*G*A*G*+A*+T*+C, (+) LNA-modified nucleotide, (*) PTO linkage) [Klar 2020]; antisense oligonucleotide A06044H (+G*+A*+G*A*T*G*A*T*C*A*A*T*G*C*+T*+G*+A, (+) LNA-modified nucleotide, (*) PTO linkage) [Klar 2020]; antisense oligonucleotide A06045H (+A*+G*+G*C*G*C*T*G*T*G*A*C*T*T*+G*+T*+G, (+) LNA-modified nucleotide, (*) PTO linkage) [Klar 2020]; antisense oligonucleotide A07006H (+T*+G*+T*A*T*G*A*C*A*G*C*+C*+G*+T, (+) LNA-modified nucleotide, (*) PTO linkage) [Klar 2020]; antisense oligonucleotide A07058H (+A*+T*+C*G*T*G*G*T*G*C*T*G*A*A*+C*+A*+A, (+) LNA-modified nucleotide, (*) PTO linkage) [Klar 2020]; 2-[[5-cyano-4-(3-methoxyphenyl)-6-oxo-1,6-dihydropyrimidin-2-yl]sulfanyl]-N-[5-(propan-2-yl)thiophen-2-yl]butanamide (0.01 mM, 24.4% inhibition) [Xu 2017]; 5-[(2E)-2-[(4-bromophenyl)methylidene]hydrazinyl]-1-(naphthalen-1-yl)tetrazolidine (0.01 mM, 54.3% inhibition) [Xu 2017]

References:
[Cheng 2014] Cheng, M.F.; Hung, M.S.; Song, J.S.; Lin, S.Y.; Liao, F.Y.; Wu, M.H.; Hsiao, W.; Hsieh, C.L.; Wu, J.S.; Chao, Y.S.; Shih, C.; Wu, S.Y.; Ueng, S.H. Discovery and structure-activity relationships of phenyl benzenesulfonylhydrazides as novel indoleamine 2,3-dioxygenase inhibitors (2014), Bioorg. Med. Chem. Lett., 24, 3403-3406 .
[Tomek 2017] Tomek, P.; Palmer, B.D.; Flanagan, J.U.; Sun, C.; Raven, E.L.; Ching, L.M. Discovery and evaluation of inhibitors to the immunosuppressive enzyme indoleamine 2,3-dioxygenase 1 (IDO1) probing the active site-inhibitor interactions (2017), Eur. J. Med. Chem., 126, 983-996 .
[Wu 2015] Wu, J.S.; Lin, S.Y.; Liao, F.Y.; Hsiao, W.C.; Lee, L.C.; Peng, Y.H.; Hsieh, C.L.; Wu, M.H.; Song, J.S.; Yueh, A.; Chen, C.H.; Yeh, S.H.; Liu, C.Y.; Lin, S.Y.; Yeh, T.K.; Hsu, J.T.; Shih, C.; Ueng, S.H.; Hung, M.S.; Wu, S.Y. Identification of substituted naphthotriazolediones as novel tryptophan 2,3-dioxygenase (TDO) inhibitors through structure-based virtual screening (2015), J. Med. Chem., 58, 7807-7819 .
[Yamamoto 2014] Yamamoto, R.; Yamamoto, Y.; Imai, S.; Fukutomi, R.; Ozawa, Y.; Abe, M.; Matuo, Y.; Saito, K. Effects of various phytochemicals on indoleamine 2,3-dioxygenase 1 activity galanal is a novel, competitive inhibitor of the enzyme (2014), PLoS ONE, 9, e88789 .
[Costabile 2017] Costabile, M.; Bassal, N.K.; Gerber, J.P.; Hughes, B.P. Inhibition of indoleamine 2,3-dioxygenase activity by fatty acids and prostaglandins A structure function analysis (2017), Prostaglandins Leukot. Essent. Fatty Acids, 122, 7-15 .
[Lin 2018] Lin, S.Y.; Yeh, T.K.; Song, J.S.; Hung, M.S.; Cheng, M.F.; Liao, F.Y.; Li, A.S.; Cheng, S.Y.; Lin, L.M.; Chiu, C.H.; Wu, M.H.; Lin, Y.J.; Hsiao, W.; Sun, M.; Wang, Y.H.; Huang, C.H.; Tang, Y.C.; Chang, H.H.; Huang, Z.T.; Chao, Y.S.; Shih, C.; Pan, S.L.; Wu, S.Y.; Kuo, C.C.; Ueng, S.H. 4-Bromophenylhydrazinyl benzenesulfonylphenylureas as indoleamine 2,3-dioxygenase inhibitors with in vivo target inhibition and anti-tumor efficacy (2018), Bioorg. Chem., 77, 600-607 .
[Balti 2017] Balti, M.; Plas, A.; Meinguet, C.; Haufroid, M.; Themans, Q.; Efrit, M.L.; Wouters, J.; Lanners, S. Synthesis of 4- and 5-arylthiazolinethiones as inhibitors of indoleamine 2,3-dioxygenase (2017), Bioorg. Med. Chem. Lett., 27, 3607-3610 .
[Markwalder 2017] Markwalder, J.A.; Seitz, S.P.; Blat, Y.; Elkin, L.; Hunt, J.T.; Pabalan, J.G.; Jure-Kunkel, M.N.; Vite, G.D.; Covello, K. Identification and optimization of a novel series of indoleamine 2,3-dioxygenase inhibitors (2017), Bioorg. Med. Chem. Lett., 27, 582-585 .
[Griglio 2018] Griglio, A.; Torre, E.; Serafini, M.; Bianchi, A.; Schmid, R.; Coda Zabetta, G.; Massarotti, A.; Sorba, G.; Pirali, T.; Fallarini, S. A multicomponent approach in the discovery of indoleamine 2,3-dioxygenase 1 inhibitors Synthesis, biological investigation and docking studies (2018), Bioorg. Med. Chem. Lett., 28, 651-657 .
[Williams 2018] Williams, D.K.; Markwalder, J.A.; Balog, A.J.; Chen, B.; Chen, L.; Donnell, J.; Haque, L.; Hart, A.C.; Mandal, S.K.; Nation, A.; Shan, W.; Vite, G.D.; Covello, K.; Hunt, J.T.; Jure-Kunkel, M.N.; Seitz, S.P. Development of a series of novel o-phenylenediamine-based indoleamine 2,3-dioxygenase 1 (IDO1) inhibitors (2018), Bioorg. Med. Chem. Lett., 28, 732-736 .
[Kong 2020] Kong, K.M.; Zhang, J.W.; Liu, B.Z.; Meng, G.R.; Zhang, Q. Discovery of 5-(pyridin-3-yl)-1H-indole-4,7-diones as indoleamine 2,3-dioxygenase 1 (IDO1) inhibitors (2020), Bioorg. Med. Chem. Lett., 30, 126901 .
[Li 2020] Li, Y.; Zhang, S.; Wang, R.; Cui, M.; Liu, W.; Yang, Q.; Kuang, C. Synthesis of novel tryptanthrin derivatives as dual inhibitors of indoleamine 2,3-dioxygenase 1 and tryptophan 2,3-dioxygenase (2020), Bioorg. Med. Chem. Lett., 30, 127159 .
[Klar 2020] Klar, R.; Michel, S.; Schell, M.; Hinterwimmer, L.; Zippelius, A.; Jaschinski, F. A highly efficient modality to block the degradation of tryptophan for cancer immunotherapy locked nucleic acid-modified antisense oligonucleotides to inhibit human indoleamine 2,3-dioxygenase 1/tryptophan 2,3-dioxygenase expression (2020), Cancer Immunol. Immunother., 69, 57-67 .
[Xu 2017] Xu, H.; Song, Y.; Yang, Q. A novel high throughput virtual screening protocol to discover new indoleamine 2,3-dioxygenase 1 (IDO1) inhibitors (2017), Chem. Pharm. Bull., 65, 714-717 .
[Ning 2021] Ning, X.L.; Li, Y.Z.; Huo, C.; Deng, J.; Gao, C.; Zhu, K.R.; Wang, M.; Wu, Y.X.; Yu, J.L.; Ren, Y.L.; Luo, Z.Y.; Li, G.; Chen, Y.; Wang, S.Y.; Peng, C.; Yang, L.L.; Wang, Z.Y.; Wu, Y.; Qian, S.; Li, G.B. X-ray structure-guided discovery of a potent, orally bioavailable, dual human indoleamine/tryptophan 2,3-dioxygenase (hIDO/hTDO) inhibitor that shows activity in a mouse model of Parkinsons disease (2021), J. Med. Chem., 64, 8303-8332 .